PFKFB4 (Homo sapiens): relations recorded in Comparative Toxicogenomics Database
This database curates links between chemicals and genes. Its gene-to-gene pairs are inferred by rule, often only because both genes are linked to the same chemical, so the cited papers may not show a direct effect.

PFKFB4 has its expression controlled by HIF1A; TGFB1 [PMID 30165855].
PFKFB4 is affected by (-)-demecolcine [PMID 23649840]; 17beta-estradiol [PMID 20106945, 21632981, 22217510, 30165855]; 2-methylcholine [PMID 21179406]; 4,4'-sulfonyldiphenol [PMID 27685785]; 5-aza-2'-deoxycytidine [PMID 23300844]; Arsenic [PMID 32525701]; Arsenic Trioxide [PMID 27829220]; BKM120 [PMID 36139627]; FREE Fe [PMID 16025159]; Iron [PMID 16025159]; N(alpha)-methyl-L-tryptophan [PMID 31054353]; S-(1,2-dichlorovinyl)-L-cysteine [PMID 35811015]; Tungsten carbide [PMID 18078969, 20105288]; Vincristine [PMID 23649840]; aristolochic acid A [PMID 33212167]; benzo[a]pyrene [PMID 21632981, 27901495]; benzo[e]pyrene [PMID 30157460]; bisphenol A [PMID 21786754, 30903817]; butan-1-ol [PMID 29432896]; cadmium dichloride [PMID 25596134]; carbamazepine [PMID 25979313]; chloroacetaldehyde [PMID 25596134]; chloropicrin [PMID 26352163]; cidofovir anhydrous [PMID 25596134]; cisplatin [PMID 16803524, 23300844, 25596134, 27594783].
PFKFB4 is affected by clodronic acid [PMID 25596134]; cobalt atom [PMID 18078969, 20105288]; cobalt dichloride [PMID 20105288, 22202117]; curcumin [PMID 17198877]; cyclosporin A [PMID 20106945, 21632981, 25562108, 25596134]; deguelin [PMID 33512557]; dexamethasone [PMID 25047013]; dioxygen [PMID 16025159, 24236059, 24403227, 25596134, 26516004, 27292261]; doxorubicin [PMID 29803840]; ethanol [PMID 23378141, 24355176, 29432896]; ethyl methanesulfonate [PMID 23649840]; folic acid [PMID 23378141]; formaldehyde [PMID 23649840]; hydralazine [PMID 17183730]; isobutanol [PMID 29432896]; lipopolysaccharide [PMID 35811015]; methapyrilene [PMID 30157460]; methyl methanesulfonate [PMID 23649840]; motexafin gadolinium [PMID 16357179]; nickel dichloride [PMID 21455298]; norethisterone acetate [PMID 22217510]; oxaliplatin [PMID 17762391]; ozone [PMID 35430440]; quercetin [PMID 21632981]; rotenone [PMID 33512557].
PFKFB4 is affected by sotorasib [PMID 36139627]; sunitinib [PMID 31533062]; thapsigargin [PMID 22378314]; thimerosal [PMID 27188386]; trametinib [PMID 36139627]; trichostatin A [PMID 28542535]; triclosan [PMID 30510588]; tunicamycin [PMID 22378314]; uranium atom [PMID 15672453]; urethane [PMID 28818685]; valproic acid [PMID 17183730]; vorinostat [PMID 27188386]; zinc acetate [PMID 16357179]; zinc dichloride [PMID 22202117]; zoledronic acid [PMID 24714768, 25596134].